guanine nucleotide-binding protein alpha-1 subunit
KEGG ortholog K19860
Symbol: GPA1

## Pathways
* MAPK signaling pathway - yeast (map04011)

## Functional classification
* KEGG Orthology (KO) > Brite Hierarchies > Protein families: signaling and cellular processes > GTP-binding proteins
* GTP-binding proteins > Heterotrimeric G-proteins > Alpha Subunits > Alpha others - lower eukaryotes

## Genes in model organisms
* Saccharomyces cerevisiae (budding yeast): GPA1

## References
* Nomoto S et al. Regulation of the yeast pheromone response pathway by G protein subunits. EMBO J 9:691-6 (1990) PMID:2107073
* Guo M et al. The yeast G protein alpha subunit Gpa1 transmits a signal through an RNA binding effector protein Scp160. Mol Cell 12:517-24 (2003) PMID:14536090
